A human gene variant entry

[Variations]
  mutations; OmimVar: 600980

[Networks]
  Integrin signaling (nt06548)

[Diseases]
  Hypophosphatemic rickets (H00214)
  Autosomal recessive hypophosphatemic rickets (H02139)

The variant described above: DMP1 mutation
KEGG variant 1758v1, Homo sapiens
Type: Loss of function
Gene: DMP1  dentin matrix acidic phosphoprotein 1 isoform 1 precursor

[References]
  Lorenz-Depiereux B et al. DMP1 mutations in autosomal recessive hypophosphatemia implicate a bone matrix protein in the regulation of phosphate homeostasis. Nat Genet 38:1248-50 (2006) PMID:17033625
